Possible Homo sapiens genes, matched automatically to the figure's text: ATF4, DELE1, OMA1

Caption: Mitochondrial dysfunction and ISR: The activation of the integrated stress response (ISR) during mitochondrial dysfunction is triggered by various mechanisms. The fragmentation of mitochondrial DNA is among the leading causes of mitochondrial dysfunction, which is managed by an ISR sensor, protein kinase RNA-activated (PKR). Mitochondrial dysfunction during amino acid metabolism is managed by another class of ISR kinase- general control nonderepressible-2 (GCN2). The Tri-Carboxylic Acid (TCA) cycle is fed via the amino acid degradation during metabolic rewiring stage of mitochondrial stress, and the depletion of amino acids results in activation of GCN2. During this process, the equilibrium maintenance of reducing equivalents is maintained by the malate and aspartate shuttle. Upon induction of mitochondrial stress by generation of reactive oxygen species (ROS), a mitochondrial protease known as OMA1 regulates the mitochondrial stress dynamics by cleaving DAP3-binding cell death enhancer 1 (DELE1). This subsequently activates heme-regulated inhibitor (HRI) after translocating to the cytoplasm. The crosstalk between mitochondria and endoplasmic reticulum aids ER to sense the alterations in the levels of calcium (Ca2 +), ROS, and changes in energy productions; leading to activation of ER transmembrane protein- PKR-like ER kinase (PERK). Upon mitochondrial dysfunction and the ER-mitochondrial crosstalk, these protein kinases phosphorylate eIF2α and inhibit global protein translation to mitigate stress and restore the normal homeostasis. Until the stress is resolved, a translational shift due to upstream open reading frame (uORF) mediates selective translation of proteins such as ATF-4 and usurps the global translation to mitigate the stress. ATF-4 along with its other dimerization partners regulates amino acid synthesis genes, antioxidant pathways, chaperones and metabolism related genes to restore the homeostasis post stress. However, chronic stress results in activation of CHOP-mediated apoptotic cell death. Figure was created in BioRender
Paper: The integrated stress response in neurodegenerative diseases. Maria Astrid Bravo-Jimenez, et al. Mol Neurodegener. 2025;20(NA). PMC11837473, F2
Pathway figure: Mitochondrial dysfunction and ISR: The activation of the integrated stress response (ISR) during mitochondrial dysfunction is triggered by various mechanisms
